Pathway figure: Action of IMM2520
Paper: IMM2520, a novel anti-CD47/PD-L1 bispecific antibody for cancer immune therapy. Chunmei Yang, et al. Heliyon. 2024 Nov 15;10(21). PMC11564011, F8
Possible Homo sapiens genes, matched automatically to the figure's text: PDCD1, RPL17, CD274, SEMA6A, SIRPA, CD47

Caption: Mechanism of action of IMM2520. The binding of IMM2520 to PD-L1 on the surfaces of tumor cells inhibits the signaling pathway of PD-1/PD-L1, thereby enhancing T-cell activation and cytokine secretion. Additionally, IMM2520 induces tumor cell death through the Fc-dependent effect function (antibody-dependent cytotoxicity and antibody-dependent phagocytosis) of PD-L1 antibody. Simultaneously, IMM2520 disrupts the interaction of CD47/SIRPα on macrophages, triggering an "eat me" signal that further activates macrophage immune responses and elicits a comprehensive immune reaction
